# sphingomyelin (PW122154)

Organism: Homo sapiens
Category: Metabolic

## Description
catabolism and anabolism of sphingomyelin

## Compounds and other labels in the diagram
3-Dehydrosphinganine; Carbon dioxide; L-Serine